MNXR122141: dimethylamine-corrinoid protein Co-methyltransferase

Reaction: a [methyl-Co(III) dimethylamine-specific corrinoid protein] + methylamine = H(+) + dimethylamine + a [Co(I) dimethylamine-specific corrinoid protein]
Mass and charge balanced.
EC numbers: 2.1.1.249 ([dimethylamine--corrinoid protein] Co-methyltransferase)

The same reaction in each source database:
- MetaCyc RXN-8100: dimethylamine + a [Co(I) dimethylamine-specific corrinoid protein] + H+ => a [methyl-Co(III) dimethylamine-specific corrinoid protein] + methylamine
- ModelSEED rxn24610 (dimethylamine-corrinoid protein Co-methyltransferase; RXN-8100.c): H+ + (CH3)2NH + MtbC-Proteins = Methanamine + Methylated-MtbC-Proteins
